Reaction catalysed:
- prostaglandin H2 = prostaglandin E2
Rhea reactions: prostaglandin H2 = prostaglandin E2 (RHEA:12893)
Cofactors recorded on its proteins: glutathione (7)
Pathways recorded on its proteins:
- Lipid metabolism; prostaglandin biosynthesis (20)

Swiss-Prot proteins (21 in 12 organisms):
- Bos taurus (Bovine): PTGES2 (Q66LN0), PTGES (Q95L14), PTGES3 (Q3ZBF7)
- Canis lupus familiaris (Dog) (Canis familiaris): PTGES (A0SYQ0)
- Danio rerio (Zebrafish) (Brachydanio rerio): ptges2 (Q7ZUC7)
- Drosophila melanogaster (Fruit fly): cPges (Q9VH95)
- Equus caballus (Horse): PTGES (Q8HZJ2)
- Gallus gallus (Chicken): PTGES3 (Q90955)
- Homo sapiens (Human): PTGES2 (Q9H7Z7), PTGES (O14684), PTGES3 (Q15185)
- Macaca fascicularis (Crab-eating macaque) (Cynomolgus monkey): PTGES2 (Q9N0A4), PTGES (Q6PWL6), PTGES3 (Q6PWL5)
- Mus musculus (Mouse): Ptges2 (Q8BWM0), Ptges (Q9JM51), Ptges3 (Q9R0Q7)
- Oryctolagus cuniculus (Rabbit): PTGES3 (G1TGF1)
- Pongo abelii (Sumatran orangutan) (Pongo pygmaeus abelii): PTGES3 (Q5NVM4)
- Rattus norvegicus (Rat): Ptges (Q9JHF3), Ptges3 (P83868)

This is EC 5.3.99.3, prostaglandin-E synthase.
Other names: endoperoxide isomerase; PGE isomerase; PGH-PGE isomerase; prostaglandin-H2 E-isomerase
Class: Isomerases (EC 5.-.-.-) > Intramolecular oxidoreductases (EC 5.3.-.-) > Other intramolecular oxidoreductases (EC 5.3.99.-)
Comments:
- Brings about the opening of the epidioxy bridge.
